A RuBisCO-mediated carbon metabolic pathway in methanogenic archaea
A RuBisCO-mediated carbon metabolic pathway in methanogenic archaea. Takunari Kono, et al. Nat Commun. 2017;8:14007. PMC5241800, F4

The RHP pathway (highlighted in yellow) has metabolic links to methanogenesis, reductive acetyl-CoA pathway, pentose bisphosphate pathway, glycolysis, gluconeogenesis, and amino acid metabolism. Methanogenesis and reductive acetyl-CoA pathways share a metabolic intermediate, methylene-H4MPT that might be synthesized by Fae with released formaldehyde from the RHP pathway (dotted black line). The successive black arrows show multiple reaction steps. The RHP pathway (red lines and arrows) is superimposed on the Calvin–Benson cycle (green lines and arrows), and reaction steps from Ru5P to F6P are common in both cycles. Missing Calvin–Benson-cycle steps in M. hungatei are indicated by grey dashed lines and arrows. Ru5P, ribulose-5-phosphate; RuBP, ribulose-1,5-bisphosphate; 3-PGA, 3-phosphoglycerate; BPG, 1,3-diphosphoglycerate; GAP, glyceraldehyde-3-phosphate; DHAP, dihydroxyacetone phosphate; FBP, fructose-1,6-bisphosphate; F6P, fructose-6-phosphate; Hu6P, D-arabino-3-hexulose-6-phosphate; FA, formaldehyde; E4P, erythrose-4-phosphate; Xu5P, xylulose-5-phosphate; SBP, sedoheptulose-1,7-bisphosphate; S7P, sedoheptulose-7-phosphate; R5P, ribose-5-phosphate; NMP, nucleoside 5′-monophosphate; RiBP, ribose-1,5-bisphosphate; H4MPT, tetrahydromethanopterin; MF, methanofuran; PGK, 3-phosphoglycerate kinase; GAPDH, glyceraldehyde-3-phosphate dehydrogenase; FBPase, fructose-1,6-bisphosphatase; TK, transketolase; SBPase, sedoheptulose-1,7-bisphosphatase; RPE, ribulose-5-phosphate 3-epimerase; RPI, ribose-5-phosphate isomerase; AMPpase, AMP phosphorylase; RiBP isomerase, ribose-1,5-bisphosphate isomerase.
